LHRH, N-acetyl-(4-chlorophenylalanyl)(1)-(4-chlorophenylalanyl)(2)-tryptophyl(3)-arginyl(6)-alanine(10)-
Simiiformes sp., Comparative Toxicogenomics Database, MeSH C042691

LHRH, N-acetyl-(4-chlorophenylalanyl)(1)-(4-chlorophenylalanyl)(2)-tryptophyl(3)-arginyl(6)-alanine(10)- results in decreased secretion of protein:
- LHB, PRL (PMID 2656304)
